Left side:
- 4-methyl-1,3,5-trinitrocyclohexa-2,4-dien-1-ide: CHEBI:231448; formula C7H6N3O6, charge -1; SMILES CC1=C([N+](=O)[O-])C[C-]([N+](=O)[O-])C=C1[N+](=O)[O-]
- NADPH [NADPH(4−)]: CHEBI:57783; formula C21H26N7O17P3, charge -4; SMILES NC(=O)C1=CN([C@@H]2O[C@H](COP(=O)([O-])OP(=O)([O-])OC[C@H]3O[C@@H](n4cnc5c(N)ncnc54)[C@H](OP(=O)([O-])[O-])[C@@H]3O)[C@@H](O)[C@H]2O)C=CC1
- H(+) [hydron]: CHEBI:15378; formula H, charge 1; SMILES [H+]
Right side:
- 2-methyl-1,3,5-trinitrocyclohex-2-en-1-ide: CHEBI:231449; formula C7H8N3O6, charge -1; SMILES CC1=C([N+](=O)[O-])CC([N+](=O)[O-])C[C-]1[N+](=O)[O-]
- NADP(+) [NADP(3−)]: CHEBI:58349; formula C21H25N7O17P3, charge -3; SMILES NC(=O)c1ccc[n+]([C@@H]2O[C@H](COP(=O)([O-])OP(=O)([O-])OC[C@H]3O[C@@H](n4cnc5c(N)ncnc54)[C@H](OP(=O)([O-])[O-])[C@@H]3O)[C@@H](O)[C@H]2O)c1
Reaction SMILES (left to right): CC1=C([N+](=O)[O-])C[C-]([N+](=O)[O-])C=C1[N+](=O)[O-].NC(=O)C1=CN([C@@H]2O[C@H](COP(=O)([O-])OP(=O)([O-])OC[C@H]3O[C@@H](N4C=NC5=C4N=CN=C5N)[C@H](OP(=O)([O-])[O-])[C@@H]3O)[C@@H](O)[C@H]2O)C=CC1.[H+]>>CC1=C([N+](=O)[O-])CC([N+](=O)[O-])C[C-]1[N+](=O)[O-].NC(=O)C1=CC=C[N+]([C@@H]2O[C@H](COP(=O)([O-])OP(=O)([O-])OC[C@H]3O[C@@H](N4C=NC5=C4N=CN=C5N)[C@H](OP(=O)([O-])[O-])[C@@H]3O)[C@@H](O)[C@H]2O)=C1
Status: approved, chemically balanced.

Enzymes curated in Swiss-Prot (1 proteins, 1 organisms):
- Enterobacter cloacae: onr, Pentaerythritol tetranitrate reductase (P71278; physiological direction left-to-right; experimental; PMID:15184158, PMID:9687442)

Literature: PMID:9687442, PMID:11055918

These participants make up RHEA:80175: 4-methyl-1,3,5-trinitrocyclohexa-2,4-dien-1-ide + NADPH + H(+) = 2-methyl-1,3,5-trinitrocyclohex-2-en-1-ide + NADP(+)
